Griseofulvin Predicted Metabolism Pathway (PW176386)

Organism: Homo sapiens
Category: Metabolic

Description
Metabolites of Griseofulvin are predicted with biotransformer.

Proteins
Cytochrome P450 3A4 (CYP3A4, P08684)

Compounds and other labels in the diagram
Griseofulvin; Liver

References
PMID 35536252